Organism: Mammalia
Source: CORUM
Cell line: HEK 293 cells
Purification: molecular sieving
Reference: PMID 19966287

Subunits (3):
- FGF23: Fibroblast growth factor 23
- FGFR1: Fibroblast growth factor receptor 1
- Kl: Klotho

Complex: FGF23-FGFR1c-KL complex
The isolated C-terminal tail of FGF23 can compete with full-length ligand for binding to the FGFR-Klotho complex, and hence can antagonize the phosphaturic activity of FGF23 in vivo, both in healthy rats and in a mouse model of phosphate wasting disorders.
Synonyms: FGF23-FGFR1c-Klotho complex
Functions: phosphate ion homeostasis
